S-homocitrate (cpd15833) in ModelSEED biochemistry

formula C7H7O7, charge -3, mass 203.0; SMILES O=C([O-])CCC(O)(CC(=O)[O-])C(=O)[O-]; InChIKey XKJVEVRQMLKSMO-ZETCQYMHSA-K

Synonyms: (2S)-homocitrate; (S)-2-hydroxy-1,2,4-butanetricarboxylic acid; (S)-homocitrate

MetaCyc CPD-150; BiGG Shcit

Formed in:
- H2O + trans-homoaconitate <=> S-homocitrate (rxn10608)
Consumed in:
- S-homocitrate <=> H2O + cis-Homoaconitate (rxn10599)